Kinetic measurements of one enzymatic reaction
Saccharomyces cerevisiae: non-chaperonin molecular chaperone ATPase (EC 3.6.4.10), HSP104 (P31539). Source: Processing of proteins by the molecular chaperone Hsp104 (PMID 17543332).
  forward direction; recombinant; pH 7.5, 30 °C; kcat 0.01167 s^-1, concentration(unknown compound) 5e-07 M, concentration(Adenosine 5-O-(3-thiotriphosphate)) 0.0025 M
  forward direction

Reaction: H2O + Adenosine 5-O-(3-thiotriphosphate) <-> ADP + Thiophosphate (SABIO-RK)
MetaNetX Reaction: MNXR131286